Reaction: GDP + Carbamoyl phosphate <-> GTP + Carbamate (SABIO-RK)
MetaNetX Reaction: MNXR129418

Enterococcus faecalis: carbamate kinase (EC 2.7.2.2).
  - Carbamoyl phosphate + GDP => GTP + Carbamate; rate law Rapid equilibrium random; pH 8, 30 °C; concentration(Carbamoyl phosphate) 0.00025 to 0.001 M, concentration(unknown compound) 0.015 mg/ml, concentration(Mg2+) 0.001 M, Kd(GDP) 0.0025 ± 0.00021 M, Vmax 4.333e-05 ± 1.667e-06 mol s^-1 g^-1, concentration(GDP) 0.002 to 0.02 M, Km(Carbamoyl phosphate) 0.0166 ± 0.00211 M, Kd(Carbamoyl phosphate) 0.0034 ± 0.00062 M, Km(GDP) 0.011 ± 0.00169 M